N-glycan degradation in Capra hircus (Goat)

Class: Glycan metabolism

Member: Beta-mannosidase, gene MANBA, UniProt Q95327, EC 3.2.1.25
  Hydrolysis of terminal, non-reducing beta-D-mannose residues in beta-D-mannosides. PMID:1556126, PMID:7228876
  Location: Lysosome
  Function: Exoglycosidase that cleaves the single beta-linked mannose residue from the non-reducing end of all N-linked glycoprotein oligosaccharides.
  Evidence for the pathway: experimental (PMID:7228876)
